Cycloartobiloxanthone Induces Human Lung Cancer Cell Apoptosis via Mitochondria-dependent Apoptotic Pathway
Cycloartobiloxanthone Induces Human Lung Cancer Cell Apoptosis via Mitochondria-dependent Apoptotic Pathway. NATTANAN LOSUWANNARAK, et al. In Vivo. 2018 Jan-Feb;32(1):71-78. PMC5892644, F6

. Possible mechanism of action of cycloartobiloxanthone-induced apoptosis. Once cycloartobiloxanthone enters the cancer cell, it activates p53 and inhibits anti-apoptotic B-cell lymphoma 2 (BCL2) family proteins, BCL2 and myeloid cell leukemia 1 (MCL1), resulting in up-regulation of pro-apoptotic BCL2 family protein, BCL2-associated X protein (BAX). Alteration of the balance between these pro- and anti-apoptotic proteins triggers mitochondria-mediated apoptotic pathway through the caspase cascade. Cytochrome c released from mitochondria and apoptotic protease activating factor 1 protein forms the apoptosome with activated caspase- 9 (cleavage form). Cleaved caspase-9 then cleaves caspase-3, which is a key caspase that triggers apoptotic processes, one of which is inhibition of DNA repair by poly (ADP-ribose) polymerase (PARP) activity.

Possible Homo sapiens genes, matched automatically to the figure's text: BCL2, MCL1, BAX
